Transcription factor: Nfya (nuclear transcription factor-Y alpha)
Species: Mus musculus
Database: TRRUST v2
Content: regulatory links found by sentence-based text mining and checked by hand

Activated targets (10):
- Dspp (dentin sialophosphoprotein): PMID 20843790
- Cdk1 (cyclin dependent kinase 1): PMID 24477232
- Trp53 (transformation related protein 53): PMID 20952509
- Bmal1 (basic helix-loop-helix ARNT like 1): PMID 24030830
- Ccnd2 (cyclin D2): PMID 9339900
- Mapk1 (mitogen-activated protein kinase 1): PMID 10727414
- E2f1 (E2F transcription factor 1): PMID 20952509
- Hspa1b (heat shock protein family A (Hsp70) member 1B): PMID 21705419
- Hspa5 (heat shock protein family A (Hsp70) member 5): PMID 21705419
- Hspb1 (heat shock protein family B (small) member 1): PMID 21705419

Targets, direction not stated (5):
- Cldn11 (claudin 11): PMID 17226765
- H2-Ab1 (histocompatibility 2, class II antigen A, beta 1): PMID 7592651
- Adipoq (adiponectin, C1Q and collagen domain containing): PMID 16954217
- Ogg1 (8-oxoguanine DNA-glycosylase 1): PMID 17989114
- Srebf1 (sterol regulatory element binding transcription factor 1): PMID 10918064
